CAMLG: innate immunity interactions
Curated in InnateDB. Organism: Homo sapiens.

CAMLG interacts with EGR1 (physical association; CAMLG dna). chromatin immunoprecipitation array, monocyte, peripheral blood, PMID 19374776
CAMLG interacts with POLR2F (transcriptional regulation; CAMLG dna). chromatin immunoprecipitation assay, lymphocyte, Burkitt lymphoma cell line, PMID 23994473
CAMLG interacts with TRAF5 (physical association). anti bait coimmunoprecipitation, B cell, B-lymphoma cell line, PMID 20676093
TNFRSF13B interacts with CAMLG (physical association). pull down, B cell, B-lymphoma cell line, PMID 20676093; affinity chromatography technology, PMID 10880535; affinity chromatography technology, PMID 9311921; affinity chromatography technology, PMID 20676093
TRAF6 interacts with CAMLG (physical association). anti bait coimmunoprecipitation, B cell, B-lymphoma cell line, PMID 20676093